Relations of Homo sapiens CTSD in Comparative Toxicogenomics Database, through Pathway Commons
Gene-to-gene relations here were derived automatically, often by joining two papers through a shared chemical. They need not mean that one gene acts on the other.

CTSD changes the state of BAX [PMID 17116725]; PTK2 [PMID 17116725].
CTSD has its expression controlled by AHR [PMID 11165043]; ARNT [PMID 11165043, 22235307]; BECN1 [PMID 34929507]; EGF [PMID 24758408]; ESR1 [PMID 12576474, 19369417, 23219593]; GSN [PMID 14754635, 22403704]; NOG [PMID 27188386]; PSEN1 [PMID 33096116]; TFEB [PMID 33642520, 35550146]; TGFB1 [PMID 30165855].
CTSD has its state changed by ADIPOQ [PMID 2278856, 7498097, 7909315, 8384872, 8385571, 17157789 and 3 more]; AKR1C3 [PMID 2278856, 7498097, 7909315, 8384872, 8385571, 17157789 and 4 more]; ATF6 [PMID 27638906]; BMP15 [PMID 2278856, 7498097, 7909315, 8384872, 8385571, 17157789 and 3 more]; BMP2 [PMID 2278856, 7498097, 7909315, 8384872, 8385571, 17157789 and 3 more]; CGA [PMID 2278856, 7498097, 7909315, 8384872, 8385571, 17157789 and 5 more]; CGB3 [PMID 2278856, 7498097, 7909315, 8263139, 8384872, 8385571 and 9 more]; CGB5 [PMID 2278856, 7498097, 7909315, 8263139, 8384872, 8385571 and 9 more]; CGB8 [PMID 2278856, 7498097, 7909315, 8263139, 8384872, 8385571 and 9 more]; COMT [PMID 2278856, 7498097, 7909315, 8384872, 8385571, 15288375 and 3 more]; CYP19A1 [PMID 2278856, 7498097, 7909315, 8384872, 8385571, 9435150 and 11 more]; CYP1A1 [PMID 2278856, 7498097, 7909315, 8384872, 8385571, 17157789 and 3 more]; CYP2C19 [PMID 2278856, 7498097, 7909315, 8384872, 8385571, 9714305 and 3 more]; ERN1 [PMID 27638906]; ESR1 [PMID 2278856, 7498097, 7909315, 8384872, 8385571, 16061840 and 4 more]; ESRRA [PMID 2278856, 7498097, 7909315, 8384872, 8385571, 17157789 and 3 more]; FGF8 [PMID 2278856, 7498097, 7909315, 8384872, 8385571, 17157789 and 2 more]; FGF9 [PMID 2278856, 7498097, 7909315, 8384872, 8385571, 17157789 and 3 more]; FLOT1 [PMID 22669515, 25895662]; FLOT2 [PMID 22669515, 25895662]; FSHB [PMID 2278856, 7498097, 7909315, 8263139, 8384872, 8385571 and 19 more]; GDF9 [PMID 2278856, 7498097, 7909315, 8384872, 8385571, 17157789 and 3 more]; HSD17B1 [PMID 2278856, 7498097, 7909315, 8384872, 8385571, 16054388 and 4 more]; HSD17B12 [PMID 2278856, 7498097, 7909315, 8384872, 8385571, 16166196 and 5 more]; HSD17B2 [PMID 2278856, 7498097, 7909315, 8384872, 8385571, 16054388 and 3 more].
CTSD has its state changed by HSD17B4 [PMID 2278856, 7498097, 7909315, 8384872, 8385571, 16054388 and 3 more]; HSD17B7 [PMID 2278856, 7498097, 7909315, 8384872, 8385571, 16054388 and 3 more]; IGF1 [PMID 2278856, 7498097, 7909315, 8384872, 8385571, 17157789 and 9 more]; IGF2 [PMID 2278856, 7498097, 7909315, 8384872, 8385571, 16393696 and 4 more]; LHB [PMID 2278856, 7498097, 7909315, 8263139, 8384872, 8385571 and 5 more]; NAMPT [PMID 2278856, 7498097, 7909315, 8384872, 8385571, 17157789 and 3 more]; PRL [PMID 2278856, 2943108, 7498097, 7909315, 8384872, 8385571 and 4 more]; SFTPC; SLCO2B1 [PMID 19285480, 25881747]; SULT1E1 [PMID 2278856, 7498097, 7909315, 8384872, 8385571, 17157789 and 2 more]; TGFB1 [PMID 2278856, 7498097, 7909315, 8384872, 8385571, 17157789 and 3 more]; TNF [PMID 2278856, 7498097, 7909315, 8384872, 8385571, 16030167 and 3 more].
CTSD is affected by (-)-epigallocatechin 3-gallate [PMID 31195006]; (S)-naringenin [PMID 24586459]; 1,1,1-Trichloro-2-(o-chlorophenyl)-2-(p-chlorophenyl)ethane [PMID 22609851]; 1,3-dichloropropan-2-ol [PMID 33581215]; 1,8-cineole [PMID 31393563]; 17beta-estradiol [PMID 2278856, 7498097, 7909315, 8207012, 8384872, 8385571 and 43 more]; 17beta-hydroxy-17-methylestra-4,9,11-trien-3-one [PMID 17152098]; 2,3,7,8-tetrachlorodibenzodioxine [PMID 2278856, 7909315, 8384872, 8385571, 8524236, 8631852 and 5 more]; 3,3'-diindolylmethane [PMID 28844962]; 3,4-methylenedioxymethamphetamine [PMID 32186374]; 3-chloropropane-1,2-diol [PMID 34812491]; 3-methylcholanthrene [PMID 16257430]; 4,4'-dihydroxystilbene [PMID 19496085]; 4,4'-sulfonyldiphenol [PMID 34186270]; 4-hydroxynon-2-enal [PMID 35550146]; 4-nonylphenol [PMID 26804032]; 4-phenylbutyric acid [PMID 27638906]; 4-terpineol [PMID 31393563]; 4-tert-octylphenol [PMID 23219593]; Aflatoxin B2 alpha [PMID 30157460]; Arsenic [PMID 25110733]; Arsenic Trioxide [PMID 23864846, 25419056]; Bisphenol B [PMID 34186270]; CD437 [PMID 11423908]; Chitosamine [PMID 15972124, 16850161].
CTSD is affected by Copper [PMID 20971185, 30911355]; Delta(9)-tetrahydrocannabinol [PMID 18163980]; Diallyl sulfide [PMID 37209385]; Glucosamine [PMID 15972124, 16850161]; Glyphosate [PMID 31295307]; Indeno[1,2,3-cd]pyrene [PMID 32251684]; N-acetyl-L-cysteine [PMID 35550146]; N-benzyloxycarbonyl-L-leucyl-L-leucyl-L-leucinal [PMID 27638906]; N-tosyl-L-phenylalanyl chloromethyl ketone [PMID 10772776]; Nonylphenol [PMID 26407941, 27366082]; PP2 [PMID 23864846]; PhIP [PMID 20951759]; Resveratrol [PMID 10402233, 14750165, 16081268, 16393696, 17116725, 18089832 and 2 more]; Yessotoxin [PMID 30679557]; acrolein [PMID 32699268]; afimoxifene [PMID 15072547]; aflatoxin B1 [PMID 27153756, 30157460]; all-trans-retinoic acid [PMID 15498508, 16054129, 17218384, 23864846, 33167477]; aloxistatin [PMID 32186374]; alpha-naphthoflavone [PMID 11165043]; alpha-pinene [PMID 32699268]; alpha-terpineol [PMID 31393563]; amiodarone [PMID 25881747]; amodiaquine [PMID 24113242]; arsenite(3-) [PMID 34929507].
CTSD is affected by azaspiracid [PMID 23387425]; bafilomycin A1 [PMID 36070022]; beauvericin [PMID 32407736]; benzamide [PMID 17157789]; benzo[a]pyrene [PMID 17879257, 19365803, 21715664, 22228805, 27901495, 30157460]; benzo[a]pyrene diol epoxide I [PMID 20382639]; berberine [PMID 36070022]; bis(2-ethylhexyl) phthalate [PMID 37536456]; bisphenol A [PMID 24586459, 25181051, 26364221, 26407941, 27366082, 28844962 and 6 more]; bisphenol F [PMID 34186270]; bortezomib [PMID 20977926]; brucine [PMID 23933019]; cadmium atom [PMID 8207012, 34695510, 35301059]; cadmium dichloride [PMID 20219890, 22041583, 30030080]; caffeine [PMID 31195006]; celecoxib [PMID 33160981]; chelator [PMID 30911355]; chloroquine [PMID 30821613]; cisplatin [PMID 27392435]; cobalt dichloride [PMID 19320972, 19376846, 24386269]; cosmetic [PMID 33325755]; curcumin [PMID 26409325]; cyclosporin A [PMID 20106945]; cyprodinil [PMID 26344002]; deguelin [PMID 33512557].
CTSD is affected by dexamethasone [PMID 25047013]; diarylheptanoid [PMID 19654927]; dopamine [PMID 24675778]; dorsomorphin [PMID 27188386]; doxorubicin [PMID 18566016, 29803840]; emodin [PMID 16045814]; enniatin [PMID 32407736]; fenhexamid [PMID 26344002]; flame retardant [PMID 33325755]; fludioxonil [PMID 27539251]; fulvestrant [PMID 14750165, 15072547, 19365803, 19654927, 23219593, 26344002 and 6 more]; gamma-terpinene [PMID 31393563]; genistein [PMID 10376965, 15090535, 26407941]; ginsenoside Rb1 [PMID 34812491]; glycidyl methacrylate [PMID 36641056]; gold molecular entity [PMID 34973136]; hydrogen peroxide [PMID 21179406]; indole-3-methanol [PMID 11110848]; ivermectin [PMID 32959892]; lead(0) [PMID 28903495]; limonene [PMID 31393563]; linalool [PMID 19922762, 31393563]; linalyl acetate [PMID 31393563]; lucanthone [PMID 21148553]; medroxyprogesterone acetate [PMID 18497975].
CTSD is affected by melatonin [PMID 22041583]; miconazole [PMID 32981224]; morusin [PMID 29421517]; niclosamide [PMID 29480568]; oxidopamine [PMID 33160981]; ozone [PMID 32699268]; paraquat [PMID 33160981]; pepstatin A [PMID 6497855, 11423908, 16850161, 17116725, 32186374]; perfluorooctanoic acid [PMID 33325755]; phenylmercury acetate [PMID 27188386]; phorbol 13-acetate 12-myristate [PMID 36070022]; phytoestrogen [PMID 33325755]; picene [PMID 32251684]; plasticiser [PMID 33325755]; progesterone [PMID 18497975]; quercetin [PMID 10376965, 15090535, 21632981]; quizartinib [PMID 30821613]; sarin [PMID 19522546]; silicon dioxide [PMID 25895662]; sodium arsenite [PMID 20050688, 20816728, 29361514]; stilben-4-ol [PMID 19496085]; tamibarotene [PMID 15498508]; tamoxifen [PMID 15149724, 17157789]; tea tree oil [PMID 31393563]; temozolomide [PMID 31758290].
CTSD is affected by testosterone [PMID 33359661]; titanium dioxide [PMID 30910687]; torkinib [PMID 30679557]; triclosan [PMID 28844962]; tunicamycin [PMID 22378314]; valproic acid [PMID 23179753, 29154799]; volatile organic compound [PMID 32699268]; vorinostat [PMID 20543569]; zearalenone [PMID 28965971]; zinc pyrithione [PMID 20151177].
CTSD is in a complex with AHR; ARNT; ESR1; NCOA1.